Gene cluster studied by experiment.
Organism: uncultured bacterium
Genome: LT674130, 36-29087
Loci: SIP56454.1-SIP56490.1
Evidence: fosmid library screen, enzyme activity assay, thin layer chromatography
PMID: 28091525

Genes in order:

SIP56454.1, 37-309 (+): transcription factor, HTH_psq,DBD-SUPERFAMILY + 0039384
SIP56455.1, 375-1535 (-): CAZyme, GH5_2 + GH5
SIP56456.1, 1557-4205 (-): transporter, TC 3.A.3.5.15
SIP56457.1, 4261-4638 (-): signal transduction protein, HMA
SIP56458.1, 4663-4974 (-)
SIP56459.1, 5702-6895 (-): signal transduction protein, Aminotran_1_2
SIP56460.1, 6982-7674 (-): transcription factor, HTH_3,DBD-SUPERFAMILY + 0043143
SIP56461.1, 7849-8079 (+)
SIP56462.1, 8161-8538 (+)
SIP56463.1, 8538-8843 (+)
SIP56465.1, 10479-11228 (+)
SIP56470.1, 15528-15836 (+)
SIP56471.1, 15790-15966 (+)
SIP56472.1, 15956-16168 (+)
SIP56473.1, 16223-16984 (+)
SIP56476.1, 19064-19285 (+)
SIP56482.1, 21809-21940 (+)
SIP56483.1, 21940-22488 (+)
SIP56484.1, 22481-22645 (+)
SIP56485.1, 22639-22827 (+)
SIP56489.1, 28001-28207 (+)
SIP56490.1, 28419-29087 (+)
SIP56464.1, 8819-10540 (+)
SIP56466.1, 11359-12171 (+): transcription factor, Trans_reg_C
SIP56467.1, 12172-13104 (+): signal transduction protein, HisKA,HATPase_c
SIP56468.1, 13459-15138 (+)
SIP56469.1, 15179-15406 (+): transcription factor, MerR,DBD-SUPERFAMILY + 0039468
SIP56474.1, 17065-17727 (+)
SIP56475.1, 17728-19074 (+)
SIP56477.1, 19358-19825 (+): signal transduction protein, Sigma70_r4_2
SIP56478.1, 19825-20088 (+): transcription factor, HTH_3,DBD-SUPERFAMILY + 0043143
SIP56479.1, 20108-20548 (+): transcription factor, HTH_3,DBD-SUPERFAMILY + 0038966
SIP56480.1, 20594-20971 (-): transcription factor, HTH_3,DBD-SUPERFAMILY + 0043707
SIP56481.1, 21231-21749 (+)
SIP56486.1, 22878-24368 (+)
SIP56487.1, 24428-25987 (+)
SIP56488.1, 26022-28001 (+)

The entry described above is beta-glucan degradation locus of uncultured bacterium (PUL0340).